A compound

## Properties
- Formula: C5H5NO4
- Exact mass: 143.0219
- Mol weight: 143.10

## Reactions
- 2,5-Dihydroxypyridine + Oxygen <=> this compound (R09125, EC 1.13.11.9)
- this compound + H2O <=> Maleamate + Formate (R09126, EC 3.5.1.106)

## Pathways
- Nicotinate and nicotinamide metabolism (map00760)
- Metabolic pathways (map01100)
- Microbial metabolism in diverse environments (map01120)

## Modules
- Nicotinate degradation, nicotinate => fumarate (M00622)

## Classification
- Lipids > FA  Fatty acyls > FA08 Fatty amides > FA0802 N-acyl amines

The compound described above: N-Formylmaleamic acid
KEGG compound C18232

## Cross-references
- PubChem: 103061414
- LIPIDMAPS: LMFA08020194
- PDB-CCD: D6O[PDBj]
